Complex: High-throughput cluster 256
Organism: Saccharomyces cerevisiae S288C
Source: YHTP2008, clusters from affinity purification and mass spectrometry

Subunits:
1. MEC1
2. MPH1